EC 4.2.1.33, 3-isopropylmalate dehydratase (SABIO-RK enzyme)
Other names: (2R,3S)-3-isopropylmalate hydro-lyase (2-isopropylmaleate-forming); (2R,3S)-3-isopropylmalate hydro-lyase; beta-isopropylmalate dehydratase; isopropylmalate isomerase; alpha-isopropylmalate isomerase; 3-isopropylmalate hydro-lyase
Class: Lyases > Carbon-oxygen lyases > Hydro-lyases

Reactions measured:
- 2-Isopropylmalate <-> H2O + 2-Isopropylmaleate
- 3-Isopropylmalate <-> H2O + 2-Isopropylmaleate